Organism: Limosilactobacillus reuteri (strain DSM 20016) (Lactobacillus reuteri)

Sub-pathway: CoA from (R)-pantothenate
Step 1 of 5: Pantothenate kinase, gene coaA (Lreu_1619), UniProt A5VLY5, EC 2.7.1.33
  (R)-pantothenate + ATP = (R)-4'-phosphopantothenate + ADP + H(+) [RHEA:16373]
  Location: Cytoplasm
  Evidence for the pathway: by sequence model
Step 4 of 5: Phosphopantetheine adenylyltransferase, gene coaD (Lreu_0641), UniProt A5VJ82, EC 2.7.7.3
  (R)-4'-phosphopantetheine + ATP + H(+) = 3'-dephospho-CoA + diphosphate [RHEA:19801]
  Cofactors: Mg(2+)
  Location: Cytoplasm
  Evidence for the pathway: by sequence model

Pathway: coenzyme A biosynthesis (cofactor biosynthesis) in Limosilactobacillus reuteri (strain DSM 20016) (Lactobacillus reuteri).
